MNXR202390: methyltetrahydroprotoberberine 14-monooxygenase

Reaction: reduced [NADPH--hemoprotein reductase] + (S)-cis-N-methylstylopine + O2 = oxidized [NADPH--hemoprotein reductase] + protopine + H2O
Not balanced or not checked.
Compounds:
- reduced [NADPH--hemoprotein reductase] (MNXM1090405; rheaG:11964)
- (S)-cis-N-methylstylopine (MNXM31809; chebi:444), C20H20NO4, charge 1, SMILES C[N@@+]12CCC3=C(C=C4OCOC4=C3)[C@@H]1CC1=C(C2)C2=C(C=C1)OCO2
- O2 (MNXM735438; chebi:15379), O2, charge 0, SMILES O=O
- oxidized [NADPH--hemoprotein reductase] (MNXM1090406; rheaG:11965)
- protopine (MNXM3345; chebi:16415), C20H19NO5, charge 0, SMILES CN1CCC2=C(C=C3OCOC3=C2)C(=O)CC2=C(C1)C1=C(C=C2)OCO1
- H2O (WATER; mnx:WATER), H2O, charge 0, SMILES [H]O[H]
EC numbers: 1.14.14.97 (methyltetrahydroprotoberberine 14-monooxygenase)

The same reaction in each source database:
- Rhea 76035: (S)-cis-N-methylstylopine + reduced [NADPH--hemoprotein reductase] + O2 = protopine + oxidized [NADPH--hemoprotein reductase] + H2O + 2 H(+)
